# Rac2
Organism: Mus musculus
Protein name: Ras-related C3 botulinum toxin substrate 2

Receptors in cell-cell communication lists:
1. Nos2 (Nitric oxide synthase, inducible): listed by Ding 2016
2. Pak2 (Serine/threonine-protein kinase PAK 2): listed by Ding 2016